Ligand: stanozolol
Type: synthetic organic, approved drug

Targets:
1. Androgen receptor [Ar] (agonist; pIC50 7.7; rat)
2. Estrogen receptor-α [ESR1] (agonist; pIC50 6.9; human)